Organism: Homo sapiens
Source: CollecTRI2
Regulator class: transcription cofactor
Content: signed links from curated resources and from text mining of abstracts (ExTRI2); counts in brackets are statements of an increase or a decrease

Activated targets (1):
- MXD1 (MAX dimerization protein 1): ExTRI2; PMID 26698869

Repressed targets (2):
- MYC (MYC proto-oncogene, bHLH transcription factor): ExTRI2; PMID 15469726
- AFP (alpha fetoprotein): ExTRI2 (0 up, 4 down); PMID 32438969

Regulator: TCP10L (t-complex 10 like)
